ethylidene glucose
organism not stated, Comparative Toxicogenomics Database, MeSH C013984

Interactions in context:
- ethylidene glucose inhibits the reaction [SLC2A2 protein results in increased uptake of Dehydroascorbic Acid] (PMID 23396969)
- ethylidene glucose inhibits the reaction [SLC2A8 protein results in increased uptake of Dehydroascorbic Acid] (PMID 23396969)
